MLF2: innate immunity interactions
Curated in InnateDB. Organism: Homo sapiens.

- MLF2 interacts with NR3C1 (physical association; MLF2 rna). anti bait coimmunoprecipitation, epithelial cell, bronchial epithelial cell line, PMID 21148795